MNXR206717: reaction in the MetaNetX namespace

Reaction: diphosphate (MNXM11) + 10,11-dihydro-LTB4-CoA (MNXM1560426) + AMP (MNXM728294) = 10,11-dihydro-12-epi-leukotriene B4 (MNXM1560359) + ATP (MNXM3) + CoA (MNXM727276)
Mass and charge balanced.
Compounds:
- diphosphate (MNXM11; chebi:33019), HO7P2, charge -3, SMILES [H]OP(=O)([O-])OP(=O)([O-])[O-]
- 10,11-dihydro-LTB4-CoA (MNXM1560426; vmhM:CE5969), C41H64N7O19P3S, charge -4, SMILES CCCCC/C=C\C[C@H](O)CC/C=C/C=C/[C@H](O)CCCC(=O)SCCN=C([O-])CCN=C([O-])[C@@H](O)C(C)(C)COP(=O)(O)OP(=O)(O)OC[C@@H]1O[C@H](N2C=NC3=C(N)N=CN=C32)[C@@H](O)[C@H]1OP(=O)([O-])[O-]
- AMP (MNXM728294; chebi:456215), C10H12N5O7P, charge -2, SMILES NC1=NC=NC2=C1N=CN2[C@@H]1O[C@H](COP(=O)([O-])[O-])[C@@H](O)[C@H]1O
- 10,11-dihydro-12-epi-leukotriene B4 (MNXM1560359; vmhM:CE4988), C20H33O4, charge -1, SMILES CCCCC/C=C\CC(O)CC/C=C/C=C\C(O)CCCC(=O)[O-]
- ATP (MNXM3; chebi:30616), C10H12N5O13P3, charge -4, SMILES NC1=NC=NC2=C1N=CN2[C@@H]1O[C@H](COP(=O)([O-])OP(=O)([O-])OP(=O)([O-])[O-])[C@@H](O)[C@H]1O
- CoA (MNXM727276; chebi:57287), C21H32N7O16P3S, charge -4, SMILES CC(C)(COP(=O)([O-])OP(=O)([O-])OC[C@H]1O[C@@H](N2C=NC3=C2N=CN=C3N)[C@H](O)[C@@H]1OP(=O)([O-])[O-])[C@@H](O)C(=O)NCCC(=O)NCCS

The same reaction in each source database:
- VMH RE3446M: Coenzyme A + ATP + 10,11-dihydro-12-epi-leukotriene B4 => AMP + Diphosphate + 10,11-dihydro-LTB4-CoA
- VMH RE3446R: ATP + Coenzyme A + 10,11-dihydro-12-epi-leukotriene B4 => AMP + Diphosphate + 10,11-dihydro-LTB4-CoA
- VMH RE3446X: Coenzyme A + ATP + 10,11-dihydro-12-epi-leukotriene B4 => AMP + Diphosphate + 10,11-dihydro-LTB4-CoA
